Automatic matches of the figure's words to Homo sapiens gene names (unchecked): LPSA, AA1, AA2

Caption: Summary of ergot-alkaloid biosynthetic pathways with emphasis on Clavicipitaceae. Colors indicate precursors (black), early steps (blue), middle steps (green), and late steps in Trichocomaceae (purple) and Clavicipitaceae (red). Examples of fungal species are given for ergot alkaloids that are pathway end products in those fungi. Several metabolites are end products in some fungi and intermediates in others, though even intermediates often accumulate to substantial levels in the fungus or host plant. Other metabolites (ergotryptamine and setoclavine) are spur products derived from early intermediates, and a question regarding elymoclavine biosynthesis in Claviceps fusiformis is discussed in the text. Enzyme designations are based on gene names (). Cofactors (except O2, H2O, and H2O2) and L-amino acids are indicated with standard abbreviations. Other abbreviations are as follow: DMAPP =dimethylallyl diphosphate, PhP = 4′-phosphopantetheine, and 2-OG = 2-oxoglutarate. Some cofactors are confirmed, whereas others are predicted based on signature sequences of the enzymes. In some cases, FAD can act in place of FMN, NADP in place of NAD+, and NADPH in place of NADH. Amino acids specified by the three LpsA modules vary, so they are generically designated aa1, aa2, and aa3.
Paper: Ergot Alkaloids of the Family Clavicipitaceae. Simona Florea, et al. Phytopathology. ;107(5):504-518. PMC5480214, F2
Pathway figure: Summary of ergot-alkaloid biosynthetic pathways with emphasis on Clavicipitaceae
